QSER1 (glutamine and serine rich 1)
Signalling relations curated in SPIKE. Organism: Homo sapiens.

- Upstream: MYC activates (+) QSER1 by transcription regulation. MYC putative target genes [Zeller 2006, PMID 17093053]
- Upstream: ATM regulates (effect not stated) QSER1 by phosphorylation [Matsuoka 2007, PMID 17525332]